Organism: Streptococcus sanguinis SK36
Source: RegPrecise 3
Regulator type: RNA regulatory element
Size: 2 genes in 1 operons
Method: comparative genomics reconstruction; positions are relative to the first gene's start codon

Regulated operons:
- COG4894-alaS. Element: AGACTGGTGAGAATT... at -204 (score 51.9). Genes: COG4894 (SSA_0755): hypothetical protein; alaS (SSA_0756): Alanyl-tRNA synthetase (EC 6.1.1.7).

Regulon: T-box(Ala) regulon
Biological process: Amino acid metabolism
Effector: Ala-tRNA
Regulator family: RF00230
Regulog: T-box(Ala) - Streptococcaceae
